MNXR187538: dichloromuconate cycloisomerase

Reaction: H(+) + (2E,4E)-2,5-dichloromuconate = 2-chloro-2-(4-chloro-5-oxo-2H-furan-2-yl)acetate
Mass and charge balanced.
Compounds:
- H(+) (MNXM1; mnx:PROTON), H, charge 1, SMILES [H+]
- (2E,4E)-2,5-dichloromuconate (MNXM5442; chebi:19375), C6H2Cl2O4, charge -2, SMILES O=C([O-])/C(Cl)=C\C=C(\Cl)C(=O)[O-]
- 2-chloro-2-(4-chloro-5-oxo-2H-furan-2-yl)acetate (MNXM818362; metacycM:CPD-19730), C6H3Cl2O4, charge -1, SMILES O=C1OC(C(Cl)C(=O)[O-])C=C1Cl
EC numbers: 5.5.1.11 (dichloromuconate cycloisomerase)

The same reaction in each source database:
- MetaCyc RXN-18360: 2-chloro-2-(4-chloro-5-oxo-2H-furan-2-yl)acetate <= 2,5-dichloro-cis,cis-muconate + H+
- ModelSEED rxn47607: 2-chloro-2-(4-chloro-5-oxo-2H-furan-2-yl)acetate = H+ + 2,5-Dichloro-cis,cis-muconate
